Pathway figure: Integrative regulation of physiology by histone deacetylase 3
Paper: Integrative regulation of physiology by histone deacetylase 3. Matthew J. Emmett, et al. Nat Rev Mol Cell Biol. 2019 Feb;20(2):102-115. PMC6347506, F2
Text mining of the figure suggests these Homo sapiens genes: HDAC3, GPS2, TBL1XR1, TBL1X, CLOCK, TF, NCOA2, PROX1, EBP

Caption: a | The circadian nuclear receptor REV-ERBα is maximally expressed in mice at Zeitgeber time (ZT) 10, during the light period, and is nearly absent 12 hours later in the dark period (at ZT 22). REV-ERBα recruits histone deacetylase 3 (HDAC3) through the nuclear receptor co-repressor 1 (NCoR) complex to its canonical DNA-binding motifs RevDR2 and ROR response element (RORE) to repress core circadian clock genes,. When REV-ERBα is not expressed, the nuclear receptor RAR-related orphan receptor (ROR) binds these motifs instead and recruits nuclear receptor co-activator 2 (NCoA2) and histone acetyltransferases (HATs) to activate gene transcription. In the depiction, ZT 0–12 is the light period and ZT 12–24 is the dark period. b | REV-ERBα tethered to hepatocyte nuclear factor 6 (HNF6) recruits HDAC3 through binding to the NCoR complex to mediate circadian repression of metabolic genes. In the absence of REV-ERBα during the dark period, the HATs p300, CREB-binding protein (CBP) and p300/CBP-associated factor (P/CAF; also known as KAT2B) acetylate nearby histones and promote metabolic gene expression. c | Prospero homeobox protein 1 (PROX1) forms a distinct co-repressor module at enhancers bound by HNF4α independently of REV-ERBα. PROX1 and HDAC3 are co-recruited to HNF4α-bound enhancers enriched with different C/EBP transcription factors. Ac, acetyl group; GPS2, G protein pathway suppressor 2; H3K27ac, acetylated histone H3 lysine 27; H3K9ac, acetylated histone H3 Lysine 9; TBL1X, transducin β-Like 1, X-Linked; TBL1XR1, TBL1-reLated protein 1; TF, transcription factor.
